CPD-18265 (cpd36995) in ModelSEED biochemistry

formula C25H33N2O13PRS, charge -2; SMILES *[NH2+][C@@H](COP(=O)([O-])OCC(C)(C)[C@@H](O)C(=O)NCCC(=O)NCCSC(=O)c1c(O)cc(O)cc1CC(=O)CC(=O)CC(C)=O)C(*)=O

Synonyms: a 2,4-dihydroxy 6-(2,4,6-trioxoheptyl)benzoyl-ACP; a 2,4-dihydroxy 6-(2,4,6-trioxoheptyl)benzoyl-[acp]

MetaCyc CPD-18265

Formed in:
- CPD-18240 <=> H2O + CPD-18265 (rxn46378)
Consumed in:
- 2 H+ + NADH-P-OR-NOP + CPD-18265 <=> ACP + NAD-P-OR-NOP + citreoisocoumarin (rxn45286)